CYP1A2 (Cytochrome P450 1A2, P05177), Homo sapiens
==================================================

Lipid metabolism enzyme curated in SwissLipids (SLP:000001202). Curated reactions: 18.

1. 17beta-estradiol + O2 + reduced-[NADPH--hemoprotein reductase] => H2O + 2-hydroxy-17beta-estradiol + oxidized-[NADPH--hemoprotein reductase] + H+ (RHEA:47213)
2. O2 + 17beta-estradiol + reduced-[NADPH--hemoprotein reductase] => H2O + 4-hydroxy-17beta-estradiol + oxidized-[NADPH--hemoprotein reductase] + H+ (RHEA:47281)
3. O2 + estrone + reduced-[NADPH--hemoprotein reductase] => 2-hydroxyestrone + H2O + H+ + oxidized-[NADPH--hemoprotein reductase] (RHEA:47209)
4. estrone + O2 + reduced-[NADPH--hemoprotein reductase] => H2O + 4-hydroxyestrone + oxidized-[NADPH--hemoprotein reductase] + H+ (RHEA:47293)
5. (5S)-hydroperoxy-(6E,8Z,11Z,14Z)-eicosatetraenoate => 5-oxo-ETE + H2O (RHEA:48633)
6. 12(S)-HPETE => 12-oxo-(5Z,8Z,10E,14Z)-eicosatetraenoate + H2O (RHEA:37948)
7. 15(S)-HPETE => 15-oxo-(5Z,8Z,11Z,13E)-eicosatetraenoate + H2O (RHEA:48637)
8. (13S)-hydroperoxy-(9Z,11E)-octadecadienoate => H2O + 13-oxo-9Z,11E-ODE (1-) (RHEA:48717)
9. reduced-[NADPH--hemoprotein reductase] + cholesterol + O2 => H+ + 25-hydroxycholesterol + H2O + oxidized-[NADPH--hemoprotein reductase] (RHEA:50257)
10. (5Z,8Z,11Z,14Z,17Z)-eicosapentaenoate + O2 + reduced-[NADPH--hemoprotein reductase] => (17R,18S)-epoxy-(5Z,8Z,11Z,14Z)-eicosatetraenoate + H2O + H+ + oxidized-[NADPH--hemoprotein reductase] (RHEA:39780)
11. 1 (4Z,7Z,10Z,13Z,16Z,19Z)-docosahexaenoate + 1 O2 + 1 FMNH2 => 1 (19R,20S)-epoxy-(4Z,7Z,10Z,13Z,16Z)-docosapentaenoate + 1 H2O + 1 H+ + 1 FMN (RHEA:52121)
12. O2 + reduced-[NADPH--hemoprotein reductase] + (5Z,8Z,11Z,14Z)-eicosatetraenoate => (14R,15S)-epoxy-(5Z,8Z,11Z)-eicosatrienoate + oxidized-[NADPH--hemoprotein reductase] + H2O + H+ (RHEA:49861)
13. (5Z,8Z,11Z,14Z)-eicosatetraenoate + reduced-[NADPH--hemoprotein reductase] + O2 => (14S,15R)-epoxy-(5Z,8Z,11Z)-eicosatrienoate + oxidized-[NADPH--hemoprotein reductase] + H+ + H2O (RHEA:49857)
14. 1 all-trans-retinol + 1 FMNH2 + 1 O2 => 1 H+ + 2 H2O + 1 FMN + 1 All-trans-retinal (RHEA:42093)
15. 1 All-trans-retinal + 1 O2 + 1 FMNH2 => 1 H2O + 2 H+ + 1 FMN + 1 all-trans-retinoate (RHEA:42089)
16. 1 O2 + 1 (9Z,12Z)-octadecadienoate + 1 FMNH2 => 1 FMN + 1 H+ + 1 11-hydroxy-(9Z,12Z)-octadecadienoate + 1 H2O (RHEA:52285)
17. 1 (5Z,8Z,11Z,14Z)-eicosatetraenoate + 1 FMNH2 + 1 O2 => 1 H+ + 1 FMN + 1 13-hydroxy-(5Z,8Z,11Z,14Z)-eicosatetraenoate + 1 H2O (RHEA:52293)
18. O2 + (5Z,8Z,11Z,14Z)-eicosatetraenoate + reduced-[NADPH--hemoprotein reductase] => 19-hydroxy-(5Z,8Z,11Z,14Z)-eicosatetraenoate + H2O + H+ + oxidized-[NADPH--hemoprotein reductase] (RHEA:39760)